# CDH1 mutation
KEGG variant 999v2, Homo sapiens
Type: 
Gene: CDH1  cadherin 1

Variations
  mutation N256S; COSM: 4766182
  mutation D257N; COSM: 1379150
  mutation V252G; COSM: 4766211
  mutation D221G; COSM: 4766271

Networks
  WNT signaling (cancer) (nt06215)
  Gastric cancer (nt06261)

Diseases
  Gastric cancer (H00018)

References
  Lee YS et al. Genomic profile analysis of diffuse-type gastric cancers. Genome Biol 15:R55 (2014) PMID:24690483
